Pathway figure: Leptin receptor signaling is mediated by JAK-STAT, PI3K-Akt, and SHP2-ERK pathway
Paper: Gastric Leptin and Tumorigenesis: Beyond Obesity. Kyoko Inagaki-Ohara. Int J Mol Sci. 2019 Jun;20(11):2622. PMC6600422, F2
Automatic matches of the figure's words to Homo sapiens gene names (unchecked): JAK2, IRS1, IRS2, SOCS3, GRB2, STAT3
Automatic matches of the figure's words to Mus musculus gene names (unchecked): Jak2, Irs1, Irs2, Socs3, Grb2, ras, Stat3, Apk

Caption: Leptin receptor signaling is mediated by JAK-STAT, PI3K-Akt, and SHP2-ERK pathway. Leptin binds to ObRb and activates JAK2, and induced to the phosphorylation of Tyr985, Tyr1077, and Tyr1138 of ObRb. PY-985, PY-1077, and PY-1138 bind to their downstream molecules and proceeds to phosphorylation of JAK2-STAT3, JAk2-STAT5, PI3K-IRS-Akt, SHP2-ERK pathways. These signaling are negatively regulated by SOCS3. Dysregulation of the leptin receptor signaling is involved in the onset of leptin resistance, inflammation and cancer.
